Organism: Homo sapiens

Steps in order:

Step 1: Lipoxygenase oxidises 17(S)-Hp-DHA to 7(S),17(S)-diHp-DHA
In an alternative route to PCTR production, 17(S)-hydroperoxy-docosahexaenoic acid (17(S)-Hp-DHA) can undergo a second lipoxygenation at carbon 7 position to yield 7S,17S-dihydroperoxy-docosahexaenoic acid (7(S),17(S)-diHp-DHA). A lipoxygenase mediates this reaction although the exact human enzyme is unknown (Dalli et al. 2015).
Equation: 17(S)-Hp-DHA + O2 → 7(S),17(S)-diHp-DHA
Location: cytosol
Catalysed by: Lipoxygenase, oxidoreductase activity, acting on single donors with incorporation of molecular oxygen, incorporation of two atoms of oxygen (EC 1.13.11)
Where:
  17(S)-Hp-DHA = (4Z,7Z,10Z,13Z,15E,17S,19Z)-17-hydroperoxydocosahexaenoate
  7(S),17(S)-diHp-DHA = (7S,17S)-bis(hydroperoxy)-(4Z,8E,10Z,13Z,15E,19Z)-docosahexaenoate
References, PMID: 25713027
Leads to: step 2

Step 2: Lipoxygenase dehydrogenates 7(S),17(S)-diHp-DHA to 7S(8)-epoxy-17(S)-HDHA
A lipoxygenase may mediate hydrogen abstraction from 7(S),17(S)-dihydroperoxy-docosahexaenoic acid (7(S),17(S)-diHp-DHA) to form 7S(8)-epoxy-17(S)-hydroxy-docosahexaenoic acid (7S(8)-epoxy-17(S)-HDHA) (Dalli et al. 2015). This epoxy intermediate is the precursor for resolvin conjugates in tissue regeneration (RCTR).
Equation: 7(S),17(S)-diHp-DHA + NADP+ → 7S(8)-epoxy-17(S)-HDHA + NADPH
Location: cytosol
Catalysed by: Lipoxygenase, oxidoreductase activity (EC 1)
Where:
  7S(8)-epoxy-17(S)-HDHA = 7S(8)-epoxy-17(S)-hydroxydocosahexaenoic acid
References, PMID: 25713027
Leads to: step 3

Step 3: LTC4S trimer transfers GSH to 7S(8)-epoxy-17(S)-HDHA to form RCTR1
Just as the addition of glutathione (GSH) to an allylic epoxide is governed by glutathione S-transferase enzymes in the biosynthesis of MCTR (Dalli et al. 2016), 7S(8)-epoxy-17(S)-hydroxy-docosahexaenoic acid (7S(8)-epoxy-17(S)-HDHA) may presumably be conjugated with GSH by trimeric leukotriene C4 synthase (LTC4S trimer) to form resolvin conjugate in tissue regeneration 1 (RCTR1, 8-glutathionyl, 7,17-dihydroxy-docosahexaenoic acid) (Dalli et al. 2015).
Equation: 7S(8)-epoxy-17(S)-HDHA + GSH → RCTR1
Location: cytosol
Catalysed by: LTC4S trimer [endoplasmic reticulum membrane], glutathione transferase activity (EC 2.5.1.18)
Where:
  GSH = glutathionate(1-)
  RCTR1 = (8S)-glutathionyl-(7R,17S)-dihydroxy-(4Z,9,11,13Z,15E,19Z)-docosahexaenoate(2-)
  LTC4S trimer = complex of 3 LTC4S
References, PMID: 25713027, 27791009
Leads to: step 4
Leads on, in another pathway, to: Sulfido conjugates translocate from cytosol to extracellular region

Step 4: GGT hydrolyses RCTR1 to RCTR2
Presumably following a similar synthesis route to protectin conjugate in tissue regeneration 2 (PCTR2), resolvin conjugate in tissue regeneration 1 (RCTR1) could be hydrolysed to RCTR2 (8-cysteinylglycinyl, 7,17-dihydroxy-docosahexaenoic acid) by the actions of a glutathione transferase (GGT) (Dalli et al. 2015).
Equation: RCTR1 + H2O → L-Glu + RCTR2
Location: cytosol
Catalysed by: GGT, glutathione gamma-glutamate hydrolase (EC 3.4.19.13)
Where:
  L-Glu = L-glutamate(1-)
  RCTR2 = (8S)-glycinylcystein-S-yl-(7R,17S)-dihydroxy-(4Z,9,11,13Z,15E,19Z)-docosahexaenoate(1-)
References, PMID: 25713027
Leads to: step 5
Leads on, in another pathway, to: Sulfido conjugates translocate from cytosol to extracellular region

Step 5: GGT hydrolyses RCTR2 to RCTR3
Presumably following a similar synthesis route to protectin conjugate in tissue regeneration 3 (PCTR3), resolvin conjugate in tissue regeneration 2 (RCTR2) could be hydrolysed to RCTR3 (8-cysteinyl, 7,17-dihydroxy-docosahexaenoic acid) by the actions of a glutathione transferase (GGT) (Dalli et al. 2015).
Equation: RCTR2 + H2O → L-glycine + RCTR3
Location: cytosol
Catalysed by: GGT, glutathione gamma-glutamate hydrolase (EC 3.4.19.13)
Where:
  L-glycine = glycine zwitterion
  RCTR3 = (8S)-cystein-S-yl-(7R,17S)-dihydroxy-(4Z,9,11,13Z,15E,19Z)-docosahexaenoate(1-)
References, PMID: 25713027
Leads on, in another pathway, to: Sulfido conjugates translocate from cytosol to extracellular region

Step 6: GGT transfers GSH to 16S,17S-epoxy-DHA to form PCTR1
Human macrophages produce protectin conjugates in tissue regeneration (PCTR). PCTR are named as such because they share a proposed biosynthetic pathway, structural features, and biological actions with DHA-derived protectins as well as displaying potent tissue-regenerative actions. 16S,17S-epoxy-docosahexaenoic acid (16S,17S-epoxy-DHA) was found to be a substrate for a glutathione transferase (GGT) which produces PCTR1 (16-glutathionyl, 17-hydroxy-docosahexaenoic acid) in greater quantities in M2-type macrophages than M1-type macrophages and was found to enhance resolution of infectious inflammation (Ramon et al. 2016, Dalli et al. 2015).
Equation: 16S,17S-epoxy-DHA + GSH → PCTR1
Location: cytosol
Catalysed by: GGT, glutathione transferase activity (EC 2.5.1.18)
Where:
  16S,17S-epoxy-DHA = (16S,17S)-epoxy-(4Z,7Z,10Z,12E,14E,19Z)-docosahexaenoate
  PCTR1 = 16(S)-glutathionyl-17(R)-hydroxy-(4Z,7Z,10,12,14,19Z)-docosahexaenoate(2-)
References, PMID: 26878209, 25713027
Follows, from another pathway: ALOX15 dehydrogenates 17(S)-Hp-DHA to 16S,17S-epoxy-DHA
Leads to: step 7
Leads on, in another pathway, to: Sulfido conjugates translocate from cytosol to extracellular region

Step 7: GGT hydrolyses PCTR1 to PCTR2
In human macrophages, protectin conjugate in tissue regeneration 1 (PCTR1) is proposed to be hydrolysed to PCTR2 (16-cysteinylglycinyl, 17-hydroxy-docosahexaenoic acid) by the actions of a glutathione transferase (GGT). Human macrophages incubated with E. coli and a GGT inhibitor led to increased levels of PCTR1 and decreased levels of PCTR3, suggesting a role for GGT enzyme in PCTR2 and PCTR3 biosynthesis (Dalli et al. 2015).
Equation: PCTR1 + H2O → L-Glu + PCTR2
Location: cytosol
Catalysed by: GGT, glutathione gamma-glutamate hydrolase (EC 3.4.19.13)
Where:
  PCTR2 = 16(S)-glycinylcystein-S-yl-17(R)-hydroxy-(4Z,7Z,10,12,14,19Z)-docosahexaenoate(1-)
References, PMID: 25713027
Leads to: step 8
Leads on, in another pathway, to: Sulfido conjugates translocate from cytosol to extracellular region

Step 8: GGT hydrolyses PCTR2 to PCTR3
In human macrophages, protectin conjugate in tissue regeneration 3 (PCTR2) is proposed to be hydrolysed to PCTR3 (16-cysteinyl, 17-hydroxy-docosahexaenoic acid) by the actions of a glutathione transferase (GGT). Human macrophages incubated with E. coli and a GGT inhibitor led to increased levels of PCTR1 and decreased levels of PCTR3, suggesting a role for GGT enzyme in PCTR2 and PCTR3 biosynthesis (Dalli et al. 2015).
Equation: PCTR2 + H2O → L-glycine + PCTR3
Location: cytosol
Catalysed by: GGT, glutathione gamma-glutamate hydrolase (EC 3.4.19.13)
Where:
  PCTR3 = 16(S)-cystein-S-yl,17(R)-hydroxy-(4Z,7Z,10,12,14,19Z)-docosahexaenoate(1-)
References, PMID: 25713027
Leads on, in another pathway, to: Sulfido conjugates translocate from cytosol to extracellular region

Participating genes (1): LTC4S

These steps make up the pathway: Biosynthesis of protectin and resolvin conjugates in tissue regeneration (PCTR and RCTR)
Reactome R-HSA-9026766; GO: long-chain fatty acid biosynthetic process (GO:0042759)

Part of: Biosynthesis of DHA-derived sulfido conjugates

Activated human macrophages and PMNs are able to produce 17-series sulfido-conjugated specialised proresolving mediators (SPMs) that are able to resolve acute inflammation and promote tissue regeneration. The ω-3 polyunsaturated fatty acid docosahexaenoic acid (DHA) is the source of these novel SPMs termed resolvin conjugates in tissue regeneration (RCTR) and protectin conjugates in tissue regeneration (PCTR). protectin conjugate in tissue regeneration PCTR and RCTR are thus named because they share proposed biosynthetic pathways, structural features, and biological actions with the DHA-derived protectins and resolvins (respectively) as well as displaying potent tissue-regenerative actions (Serhan et al. 2014).
The proposed biosynthetic pathways for PCTRs and RCTRs are described here (Dalli et al. 2015, Serhan et al. 2017). Mammalian lipoxygenases insert molecular oxygen predominantly in the S-stereochemistry, so the hydroxy groups at the 7- and 17-positions are presumed to be in the S-configuration. The R-containing diastereomers of these products may also possess biological activity in the resolution of inflammation and tissue regeneration but they are not described here.
References, PMID: 25713027, 28802833, 25359497